Candidate Homo sapiens genes, from OCR of the figure and alias matching: COP1, POR

Caption: A model on the action of EIN3/EIL1 and PIF1 in regulating cotyledon greening. EIN3/EIL1 and PIF1 are two classes of transcription factors that redundantly regulate chlorophyll synthesis and alleviate photooxidation of etiolated seedlings. EIN3/EIL1 and PIF1 are able to induce POR gene expression by directly binding to their promoters, and regulate a number of tetrapyrrole pathway genes to repress the accumulation of protochlorophyllide, a phototoxic intermediate in chlorophyll synthesis. Ethylene enhances seedling greening by activating EIN3/EIL1 via its canonical signal transduction pathway. Far-red light (FR) blocks seedling greening through PhyA-mediated direct inhibition of PIF1 or indirect repression of COP1, a positive regulator of EIN3/EIL1 and PIF1. Arrows and bars represent positive and negative regulation, respectively. Solid and dotted lines indicate direct and indirect regulation, respectively.
Paper: EIN3/EIL1 cooperate with PIF1 to prevent photo-oxidation and to promote greening of Arabidopsis seedlings. Shangwei Zhong, et al. Proc Natl Acad Sci U S A. 2009 Dec 15;106(50):21431-21436. PMC2795496, F5
Pathway figure: A model on the action of EIN3/EIL1 and PIF1 in regulating cotyledon greening
